FXR1 (Homo sapiens): relations recorded in PhosphoSitePlus

FXR1 has its phosphorylation controlled by PAK1 [PMID 19651622, 20068231, 20071362, 20363803, 20417602, 21406692 and 13 more].